Caption: TGF-β binds to TGF-β receptors and activates both SMAD-dependent and SMAD-independent pathways. SMAD-independent pathways include p38 MAPK, JNK, NF-κB, PI3K/Akt, and ERK1/2 signaling pathways. Created with BioRender
Paper: Exploring the Therapeutic Potential of TGF-β Inhibitors for Liver Fibrosis: Targeting Multiple Signaling Pathways. Wanchun Zhu, et al. J Clin Transl Hepatol. 2025 Jul 28;13(7). PMC12422146, F1
Pathway figure: TGFB signaling pathway in hepatic fibrosis
